Paper: PMC5122233
Pathway figure: Porphyromonas gingivalis suppresses adaptive immunity in periodontitis, atherosclerosis, and Alzheimer’s disease
